Curated chemical-gene interactions, Comparative Toxicogenomics Database
Organism: Homo sapiens

Interactions in context:
- the compound results in increased activity of and results in increased ubiquitination of UBA1 protein (PMID 25714994)

Effects on cell and tissue processes:
- the compound results in decreased cytoplasm protein quality control by the ubiquitin-proteasome system, in Cell Line, Tumor (PMID 23988235)

Compound: methyldithiocarbamate (MeSH C008435)
